# tRNA(Pro)
KEGG compound C01649

Reactions
ATP + L-Proline + tRNA(Pro) <=> AMP + Diphosphate + L-Prolyl-tRNA(Pro) (R03661, EC 6.1.1.15)

Comment
Generic compound in reaction hierarchy

Cross-references
PubChem: 4798
ChEBI: 29177
